Ligand: T3 (made or released through Dio3+Tg)
Organism: Mus musculus

Receptors in cell-cell communication lists:
1. Thra (Thyroid hormone receptor alpha): listed by CellChatDB v2; Triiodothyronine signalling; non-protein signaling
2. Thrb (Thyroid hormone receptor beta): listed by CellChatDB v2; Triiodothyronine signalling; non-protein signaling